MNXR115679: alanine carboxypeptidase

Reaction: L-alanine (MNXM1105732) + C-terminal proteinogenic amino-acid residue (MNXM729060) = a [peptide] with a C-terminal L-alanine (MNXM743986) + H2O (WATER)
Mass and charge balanced.
Compounds:
- L-alanine (MNXM1105732; chebi:57972), C3H7NO2, charge 0, SMILES C[C@H]([NH3+])C(=O)[O-]
- C-terminal proteinogenic amino-acid residue (MNXM729060; chebi:90782), C2H2NO2*2, charge -1, SMILES [*]N[C@@H]([*])C(=O)[O-]
- a [peptide] with a C-terminal L-alanine (MNXM743986; metacycM:Peptide-with-C-terminal-L-alanine), C5H7N2O3*2, charge -1, SMILES [*]N[C@@H]([*])C(=O)N[C@@H](C)C(=O)[O-]
- H2O (WATER; mnx:WATER), H2O, charge 0, SMILES [H]O[H]
EC numbers: 3.4.17.6 (alanine carboxypeptidase)

The same reaction in each source database:
- MetaCyc ALANINE-CARBOXYPEPTIDASE-RXN: a [peptide] with a C-terminal L-alanine + H2O => a peptide + L-alanine
